Olfr1442 (MGI:MGI:3031276)
GO-CAM causal activity model. Organism: Mus musculus.

Annotated activities:
- Or5b94 acts causally upstream of or within G protein-coupled receptor signaling pathway [PMID 14611657]
- Or5b94 acts causally upstream of or within sensory perception of smell [PMID 14611657]
- Or5b94 has olfactory receptor activity [PMID 14611657]
Other statements:
- Or5b94 (located in membrane) [PMID 14611657]